AZ12216052
Type: synthetic organic

Targets:
mGlu5 receptor [Grm5] (allosteric modulator, positive; pKB 5.4; rat; PMID 29514854)
mGlu8 receptor (allosteric modulator, positive; pKB 5.4; PMID 29514854)
mGlu8 receptor [GRM8] (allosteric modulator, positive; pEC50 6.0; human; PMID 20385173)